MNXR99737: Fucosyltransferase 3 (galactoside 3(4)-L-fucosyltransferase, Lewis blood group included) 1

Reaction: GDP + (Gal)2 (GalNAc)1 (Glc)1 (GlcNAc)1 (LFuc)2 (Cer)1 = GDP-L-fucose + Type IA glycolipid
Not balanced or not checked.
Compounds:
- GDP (MNXM1103285; chebi:58189), C10H12N5O11P2, charge -3, SMILES NC1=NC2=C(N=CN2[C@@H]2O[C@H](COP(=O)([O-])OP(=O)([O-])[O-])[C@@H](O)[C@H]2O)C(=O)N1
- (Gal)2 (GalNAc)1 (Glc)1 (GlcNAc)1 (LFuc)2 (Cer)1 (MNXM1104469; biggM:fucacgalfucgalacglcgalgluside_hs), C65H112N3O36*, charge 0, SMILES [*]C(=O)N[C@@H](CO[C@@H]1O[C@H](CO)[C@@H](O[C@@H]2O[C@H](CO)[C@H](O)[C@H](O[C@@H]3O[C@H](CO)[C@@H](O[C@@H]4O[C@@H](C)[C@@H](O)[C@@H](O)[C@@H]4O)[C@H](O[C@@H]4O[C@H](CO)[C@H](O)[C@H](O[C@H]5O[C@H](CO)[C@H](O)[C@H](O)[C@H]5NC(C)=O)[C@H]4O[C@@H]4O[C@@H](C)[C@@H](O)[C@@H](O)[C@@H]4O)[C@H]3NC(C)=O)[C@H]2O)[C@H](O)[C@H]1O)[C@H](O)/C=C/CCCCCCCCCCCCC
- GDP-L-fucose (MNXM1364175; chebi:17009), C16H25N5O15P2, charge 0, SMILES C[C@@H]1OC(OP(=O)(O)OP(=O)(O)OC[C@H]2O[C@@H](N3C=NC4=C3N=C(N)NC4=O)[C@H](O)[C@@H]2O)[C@@H](O)[C@H](O)[C@@H]1O
- Type IA glycolipid (MNXM41055; biggM:acgalfucgalacglcgalgluside_hs), C59H102N3O32*, charge 0, SMILES [*]C(=O)N[C@@H](CO[C@@H]1O[C@H](CO)[C@@H](O[C@@H]2O[C@H](CO)[C@H](O)[C@H](O[C@@H]3O[C@H](CO)[C@@H](O)[C@H](O[C@@H]4O[C@H](CO)[C@H](O)[C@H](O[C@H]5O[C@H](CO)[C@H](O)[C@H](O)[C@H]5NC(C)=O)[C@H]4O[C@@H]4O[C@@H](C)[C@@H](O)[C@@H](O)[C@@H]4O)[C@H]3NC(C)=O)[C@H]2O)[C@H](O)[C@H]1O)[C@H](O)/C=C/CCCCCCCCCCCCC

The same reaction in each source database:
- BiGG FUT33g (Fucosyltransferase 3 (galactoside 3(4)-L-fucosyltransferase, Lewis blood group included) 1): GDP C10H12N5O11P2 + H+ + (Gal)2 (GalNAc)1 (Glc)1 (GlcNAc)1 (LFuc)2 (Cer)1 = GDP-L-fucose + Type IA glycolipid
- BiGG HMR_0870 (3-Galactosyl-N-Acetylglucosaminide 4-Alpha-L-Fucosyltransferase): GDP C10H12N5O11P2 + H+ + (Gal)2 (GalNAc)1 (Glc)1 (GlcNAc)1 (LFuc)2 (Cer)1 = GDP-L-fucose + Type IA glycolipid
